Possible Homo sapiens genes, matched automatically to the figure's text: EGF, ANKH, CSHL1

Caption: Targeting the Notch pathway in tumorigenesis. Several therapeutic approaches against cancer target the Notch pathway at different levels. Gamma secretase blockers are inhibiting the process of S3 cleavage of the Notch intracellular domain (NICD), thereby blocking downstream gene transcription. Agents blocking receptor–ligand interaction, namely antibody OMP21M18 binds the Notch extracellular domain (NECD), thereby preventing proteolytic cleavage. While MEDI0639 inhibits the direct interaction of ligand and receptor. The decoy N1110-24 blocks JAG1/JAG2 mediated Notch1 signaling, while N11-13 blocks DLL1-DLL4-mediated NOTCH1 signaling. The blocker of transcription IMR-1, disrupts the recruitment of Mastermind-like1 to the Notch activation complex on chromatin. Whereas the mastermind-like proteins (MALM) peptide competes with endogenous MAML in the cell, reducing the affinity of the endogenous MAML binding to NICD and CSL in the transcription complex.
Paper: Cancer Stem Cells, Quo Vadis? The Notch Signaling Pathway in Tumor Initiation and Progression. Christian T. Meisel, et al. Cells. 2020 Aug;9(8):1879. PMC7463613, F3
Pathway figure: Targeting the Notch pathway in tumorigenesis
